ENY2 (Homo sapiens): relations recorded in Comparative Toxicogenomics Database
This database curates links between chemicals and genes. Its gene-to-gene pairs are inferred by rule, often only because both genes are linked to the same chemical, so the cited papers may not show a direct effect.

ENY2 has its expression controlled by INS [PMID 28628672]; NOG [PMID 27188386].
ENY2 has its state changed by AQP7 [PMID 11972053, 32406909]; AQP9 [PMID 11972053, 19341753, 32406909]; AS3MT [PMID 28537708, 32406909]; CTSL [PMID 23968587, 32406909]; GSTO1 [PMID 16930657, 32406909]; PNP [PMID 12928150, 19248796, 32406909]; SLCO1B1 [PMID 16479312, 32406909].
ENY2 is affected by 17alpha-ethynylestradiol [PMID 18936297]; 2-methylcholine [PMID 21179406]; 3-isobutyl-1-methyl-7H-xanthine [PMID 28628672]; 4,4'-sulfonyldiphenol [PMID 28628672]; Copper [PMID 20971185]; N(alpha)-methyl-L-tryptophan [PMID 31054353]; all-trans-retinoic acid [PMID 21934132]; arsenite(3-) [PMID 32406909]; bisphenol A [PMID 25181051, 29275510]; cannabidiol [PMID 27918106]; carbamazepine [PMID 25979313]; chloropicrin [PMID 26352163]; cyclosporin A [PMID 25562108, 27989131]; dexamethasone [PMID 28628672]; dicrotophos [PMID 28302478]; dorsomorphin [PMID 27188386]; doxorubicin [PMID 29803840]; indometacin [PMID 28628672]; ivermectin [PMID 32959892]; lead(0) [PMID 28903495]; methyl methanesulfonate [PMID 23649840]; methylmercury chloride [PMID 23458150, 28001369]; methylparaben [PMID 31745603]; trichostatin A [PMID 26272509, 27188386]; valproic acid [PMID 23179753, 25979313].
ENY2 is affected by vorinostat [PMID 27188386].
ENY2 is in a complex with G3BP1.